Text mining of the figure suggests these Homo sapiens genes: NGF, BDNF, IL1B, IL6, TRPV1, TRPA1

Caption: Neuroinflammation and peripheral nerve remodeling in endometriosis. This schematic illustrates the contribution of peritoneal inflammation to peripheral nerve growth and sensitization in endometriotic lesions. Endometrial lesions release a variety of inflammatory and neurotrophic mediators—including interleukin-1β (IL-1β), brain-derived neurotrophic factor (BDNF), and nerve growth factor (NGF)—that promote neurogenesis and the sprouting of sensory nerve fibers into ectopic tissue (A). This aberrant innervation enhances nociceptive signaling to the dorsal root ganglia (DRG). Notably, elevated expression of transient receptor potential channels TRPV1 and TRPA1 has been observed in DRG neurons of individuals with endometriosis (B), correlating with increased pain sensitivity and chronic pelvic pain. Within the peritoneal microenvironment, neurotrophic factors such as NGF and BDNF further drive excessive axonal sprouting and hyperinnervation of endometriotic lesions (C). Endometrial tissue from both human and animal models shows increased infiltration and degranulation of mast cells (D, E), which release inflammatory mediators that amplify local immune responses. Additionally, ectopic endometrial tissue produces cytokines like interleukin-6 (IL-6), which activate the JAK/STAT signaling pathway (F), and upregulate the production of prostaglandin E2 (PGE2) and calcitonin gene-related peptide (CGRP), further exacerbating inflammation and pain
Paper: Neuroinflammation is responsible for pain in endometriosis - targeting the JAK-STAT pathway and mast cell activation. Monika Golinska, et al. Front Immunol. 2025;16(NA). PMC12425711, F1
Pathway figure: Neuroinflammation and peripheral nerve remodeling in endometriosis
